Schematic diagram illustrates the role of matrilin-3 in ECM modulation of cartilage
Matrilin-3 Role in Cartilage Development and Osteoarthritis. Manjunatha S. Muttigi, et al. Int J Mol Sci. 2016 Apr;17(4):590. PMC4849044, F2

The schematic diagram illustrates the role of matrilin-3 in ECM modulation of cartilage. (A) ECM catabolism: Matrilin-3 at supra-physiological concentrations (~5 to 50μg/mL) increases MMP1, MMP3, MMP13, IL-1β, IL-6, IL-8, iNOS, and COX2 expression in chondrocytes (red upward arrows); (B) ECM anabolism and hypertrophy: Matrilin-3 mediates the TGF-β signaling pathway. The overexpression of matrilin-3 (orange upward arrow) increases collagen II and aggrecan expression. Matrilin-3 at low concentrations (~100 to 200 ng/mL) increases IL-Ra expression, which increases collagen II and aggrecan expression (purple upward arrows), and reduces ADAMTS5. Recombinant matrilin-3 reduces ADAMTS4 and MMP13 expression (red downward arrows). Matrilin-3 binds to BMP2, thereby inhibiting BMP downstream signaling, collagen X expression, and chondrocyte hypertrophic differentiation (red cross in B). Abbreviations: ECM, extracellular matrix; MMP, matrix metalloproteinase; IL, interleukin; iNOS, induced nitric oxide synthase; COX2, cyclooxygenase; TGF-β, transforming growth factor β; IL-Ra, Interleukin receptor antagonist; ADAMTS, a disintegrin and metalloproteinase with thrombospondin motifs; BMP, bone morphogenetic protein. Dashed arrows (blue), unidentified signaling pathways; solid arrow (blue), identified signaling pathway; (+), positive regulatory effect; (−), negative regulatory effect.

Candidate Homo sapiens genes, from OCR of the figure and alias matching: MATN3, BMP2, SMAD1, MMP1, MMP3, MMP13, IL1B, ADAMTS5, MT-CO2, ADAMTS4
Candidate Mus musculus genes, from OCR of the figure and alias matching: Matn3, Bmp2, Smad1, Mmp3, Adamts5, mt-Co2, Adamts4
